Organism: Pseudomonas aeruginosa PAO1
Location: Outer Membrane
General function: protein secretion, protein secretion by the type II secretion system
Specific function: protein transporter activity

Protein: HxcQ probable type II secretion system protein (hxcQ, PA0685)